EC 1.3.1.27: 2-hexadecenal reductase (BRENDA)
Synonyms: 2-alkenal reductase, ALH, hexadecanal: NADP+ oxidoreductase, reductase, 2-alkenal, zeta-Crystallin
BRENDA pathways: sphingosine metabolism
MetaCyc pathways: detoxification of reactive carbonyls in chloroplasts; sphingosine and sphingosine-1-phosphate metabolism

Miyamaura, N.; Matsui, H.; Tahara, S.; Mizutani, J.; Chiba, S. Purification and some properties of 2-alkenal reductase of Muco griseo-cyanus AHU6044 (1984), Agric. Biol. Chem., 48, 185-192.
Organisms: Mucor circinelloides
Substrates and products: 1,2-propenal + NAD(P)H -> propanal + NAD(P)+; 2-trans,4-trans-hexadienal + NAD(P)H -> 4-trans-hexenal + NAD(P)+ (i.e. sorbaldehyde, low reaction rate); cis-2-heptenal + NAD(P)H -> heptanal + NAD(P)+; cis-2-octenal + NAD(P)H -> octanal + NAD(P)+ (best substrate); trans-2-butenal + NAD(P)H -> butanal + NAD(P)+ (very low reaction rate); trans-2-cinnamaldehyde + NAD(P)H -> cinnamaldehyde + NAD(P)+ (low reaction rate); trans-2-decenal + NAD(P)H -> decanal + NAD(P)+ (low reaction rate); trans-2-dodecenal + NAD(P)H -> dodecanal + NAD(P)+ (low reaction rate); trans-2-heptenal + NAD(P)H -> heptanal + NAD(P)+ (low reaction rate); trans-2-hexenal + NAD(P)H -> hexanal + NAD(P)+ (low reaction rate); trans-2-nonenal + NAD(P)H + H+ -> nonanal + NAD(P)+ (low reaction rate); trans-2-octenal + NAD(P)H -> octanal + NAD(P)+
Cofactors: flavin (enzyme is assumed to be a flavoprotein, prosthetic group may be FAD or FMN); NADH; NADPH (enzyme shows specificity for both NADPH and NADH)
Inhibitors (-): Ag+ (1 mM, complete inhibition); Ca2+ (50 mM, 40% inhibition); Hg2+ (1 mM, 86% inhibition); N-ethylmaleimide (1 mM, 60% inhibition); p-chloromercuribenzoate (1 mM, 90% inhibition)
Subunits: monomer (1 * 26000, SDS-disc gel electrophoresis)
Molecular weight: 26000 Da (gel filtration)
pH optimum: 6.5
pH stability: 4-8 (labile below pH 4.0)

Stoffel, W.; Därr, W. Purification and characterization of 2-alkenal reductase (1975), Hoppe-Seyler's Z. Physiol. Chem., 356, 385-390.
Organisms: Rattus norvegicus
Cofactors: NADPH
Specific activity: 1.57 µmol/min/mg
Localisation: cytosol
Source tissue: liver
Subunits: monomer (1 * 45000, predominant form, gel filtration after denaturation and reduction)
Molecular weight: 45000 Da (predominat monomeric form, gel filtration); 90000 Da (dimeric aggregate, gel filtration); 135000 Da (trimeric aggregate, gel filtration)

Stoffel, W.; Därr, W. 2-alkenal reductase isolation, properties and specificities (1974), Hoppe-Seyler's Z. Physiol. Chem., 355, 54-60.
Organisms: Rattus norvegicus
Substrates and products: 2-cis-hexadecenal + NADPH + H+ <=> hexadecanal + NADP+; 2-trans-hexadecenal + NADPH <=> hexadecanal + NADP+ (optimum chain length C14-C15); 2-trans-octadecenal + NADPH <=> octdecanal + NADP+; 2-trans-tetradecenal + NADPH <=> tetradecanal + NADP+; trans-2-decenal + NAD(P)H <=> decanal + NAD(P)+; trans-2-octenal + NAD(P)H <=> octanal + NAD(P)+
Cofactors: not FAD-dependent
KM: 0.013 mM for 2-trans-hexadecenal; 0.025 mM for 2-cis-hexadecenal
Specific activity: 0.00012 µmol/min/mg (enzyme activity in lung); 0.00029 µmol/min/mg (enzyme activity in kidney); 0.00091 µmol/min/mg (enzyme activity in heart); 0.0017 µmol/min/mg (enzyme activity in liver); 0.0027 µmol/min/mg
Localisation: cytosol
Source tissue: heart; kidney; liver; lung; not found in spleen and brain
pH optimum: 6.6-7

Stoffel, W.; Bauer, E.; Stahl, J. The metabolism of sphingosine bases in Tetrahymena pyriformis. Sphingosine kinase and sphingosine-1-phosphate lyase (1974), Hoppe-Seyler's Z. Physiol. Chem., 355, 61-74.
Organisms: Tetrahymena pyriformis
Substrates and products: 2-trans-hexadecenal + NADPH -> hexadecanal + NADP+

Hambraeus, G.; Nyberg, N. Enzymatic hydrogenation of trans-2-nonenal in barley (2005), J. Agric. Food Chem., 53, 8714-8721.
Organisms: Hordeum vulgare
Protein: isoform ALH1
Substrates and products: 1-octen-3-one + NADPH + H+ -> nonanal + NADP+; trans-2-hexenal + NADPH + H+ -> hexanal + NADP+; trans-2-nonenal + NADPH + H+ -> nonanal + NADP+; traumatin + NADPH + H+ -> 12-oxododecanoic acid + NADP+ (i.e. (10E)-12-oxododec-10-enoic acid)
Cofactors: NADPH (highly specific for NADPH)
KM: 0.0008 mM for traumatin (pH 6.6); 0.001 mM for trans-2-nonenal (pH 6.6); 0.002 mM for 1-octen-3-one (pH 6.6); 0.01 mM for trans-2-hexenal (pH 6.6)
Subunits: x * 38000, SDS-PAGE
Molecular weight: 38000 Da (x * 38000, SDS-PAGE)
Application: food industry (use of enzyme to improve beer quality by conversion of trans-2-nonenal, the major contributor to the cardboard-like taste of aged beer)
Names used: ALH

Porte, S.; Moeini, A.; Reche, I.; Shafqat, N.; Oppermann, U.; Farres, J.; Pares, X. Kinetic and structural evidence of the alkenal/one reductase specificity of human zeta-crystallin (2011), Cell. Mol. Life Sci., 68, 1065-1077.
Organisms: Homo sapiens
Protein: CRYZ (Q08257)
Substrates and products: 2-nonenal + NADPH + H+ => nonanal + NADP+; 3-buten-2-one + NADPH + H+ -> butan-2-one + NADP+; 4-hydroxy-2-hexenal + NADPH + H+ -> 4-hydroxyhexadecanal + NADP+; 4-hydroxy-2-nonenal + NADPH + H+ -> 4-hydroxynonanal + NADP+; enzyme additionally catalyzes the reduction of quinones, reaction of EC 1.6.5.5. The enzyme shows a low level of activity with cinnamaldehyde and no activity with 2-cyclohexen-1-one and 15-ketoprostaglandin E2. No activity is detected with nonanal and 2-nonene
Cofactors: NADPH
KM: 0.005 mM for NADPH (wild-type, pH 7.5, temperature not specified in the publication); 0.015 mM for NADPH (mutant Y59F, pH 7.5, temperature not specified in the publication); 0.035 mM for 3-buten-2-one (wild-type, pH 7.5, temperature not specified in the publication); 0.06 mM for NADPH (mutant Y53F, pH 7.5, temperature not specified in the publication); 0.13 mM for 4-hydroxy-2-hexenal (wild-type, pH 7.5, temperature not specified in the publication); 0.48 mM for 2-nonenal (wild-type, pH 7.5, temperature not specified in the publication); 0.55 mM for 4-hydroxy-2-nonenal (wild-type, pH 7.5, temperature not specified in the publication); 1.26 mM for 4-hydroxy-2-hexenal (mutant Y59F, pH 7.5, temperature not specified in the publication); 3.67 mM for 4-hydroxy-2-hexenal (mutant Y53F, pH 7.5, temperature not specified in the publication)
kcat: 0.113 s-1 for 2-nonenal (wild-type, pH 7.5, temperature not specified in the publication); 0.167 s-1 for 3-buten-2-one (wild-type, pH 7.5, temperature not specified in the publication); 1.15 s-1 for 4-hydroxy-2-nonenal (wild-type, pH 7.5, temperature not specified in the publication); 1.33 s-1 for 4-hydroxy-2-hexenal (wild-type, pH 7.5, temperature not specified in the publication)
kcat/KM: 0.02 mM-1 s-1 for 4-hydroxy-2-hexenal (mutant Y53F, pH 7.5, temperature not specified in the publication); 0.23 mM-1 s-1 for 2-nonenal (wild-type, pH 7.5, temperature not specified in the publication); 1.67 mM-1 s-1 for 4-hydroxy-2-hexenal (mutant Y59F, pH 7.5, temperature not specified in the publication); 2.1 mM-1 s-1 for 4-hydroxy-2-nonenal (wild-type, pH 7.5, temperature not specified in the publication); 4.8 mM-1 s-1 for 3-buten-2-one (wild-type, pH 7.5, temperature not specified in the publication); 10.2 mM-1 s-1 for 4-hydroxy-2-hexenal (wild-type, pH 7.5, temperature not specified in the publication)
Variants: Y53F (substrate-pocket residue, large increase in Km values for all substrates and the cofactor, but mainly towards 3-buten-2-one and propenal with a 30fold increase); Y59F (substrate-pocket residue, almost the same kinetic parameter values as the wild-type enzyme for 2-alkenals)
Crystal structure: to 1.85 A resolution. The overall structure displays the typical medium-chain dehydrogenase fold with two domains: the catalytic domain, residues 1-128 and 271-329, and the coenzyme-binding domain, residues 129-270, which are separated by a deep cleft that binds the cofactor NADP+ and the substrate
Names used: zeta-Crystallin

Wang, Y.; Zhao, Y.; Wang, S.; Liu, J.; Wang, X.; Han, Y.; Liu, F. Up-regulated 2-alkenal reductase expression improves low-nitrogen tolerance in maize by alleviating oxidative stress (2021), Plant Cell Environ., 44, 559-573 .
Organisms: Zea mays
Protein: K7TK74
Function: physiological function (the enzyme significantly increases the tolerance of transgenic plants (OX-AER) to low nitrogen stress. Up-regulated ZmAER expression enhances the tolerance of maize to low nitrogen stress by alleviating oxidative stress and improving nutrient use efficiency)
Names used: NADPH-dependent 2-alkenal reductase; ZmAER